Compound: Thioperamide
KEGG compound C17933

Properties:
  Formula: C15H24N4S
  Exact mass: 292.1722
  Mol weight: 292.45

Pathways:
  Histamine H2/H3 receptor agonists/antagonists (map07227)

Cross-references:
  CAS: 106243-16-7
  PubChem: 96024154
  ChEBI: 81391
  PDB-CCD: FJZ[PDBj]
  NIKKAJI: J248.127H
